Curated chemical-gene interactions, Comparative Toxicogenomics Database (part 2 of 5)
Organism: Homo sapiens

- [Cuprizone co-treated with the compound] results in increased expression of COL5A2 protein (PMID 34122009)
- [Cuprizone co-treated with the compound] results in decreased expression of CPSF1 protein (PMID 34122009)
- [the compound co-treated with moringin] results in increased expression of CRADD mRNA (PMID 30096889)
- 2-(2-amino-3-methoxyphenyl)-4H-1-benzopyran-4-one inhibits the reaction [the compound results in increased phosphorylation of CREB1 protein] (PMID 28601556)
- SB 203580 inhibits the reaction [the compound results in increased phosphorylation of CREB1 protein] (PMID 28601556)
- [the compound co-treated with moringin] results in increased expression of CREB3 mRNA (PMID 30096889)
- [the compound co-treated with moringin] results in increased expression of CRTC2 mRNA (PMID 30096889)
- the compound inhibits the reaction [TNF protein results in increased expression of CSF1 mRNA] (PMID 31250491)
- the compound inhibits the reaction [TNF protein results in increased expression of CSF2 mRNA] (PMID 31250491)
- the compound inhibits the reaction [TNF protein results in increased expression of CSF3 mRNA] (PMID 31250491)
- [the compound co-treated with moringin] results in increased expression of CSK mRNA (PMID 30096889)
- [Cuprizone co-treated with the compound] results in decreased expression of CSTF1 protein (PMID 34122009)
- [Dronabinol co-treated with the compound] results in increased expression of CTH mRNA (PMID 26504004)
- [Cuprizone co-treated with the compound] results in increased expression of CTNND1 protein (PMID 34122009)
- [PSEN1 protein affects the susceptibility to the compound] which affects the expression of CTSD mRNA (PMID 33096116)
- [Cuprizone co-treated with the compound] results in decreased expression of CUL4B protein (PMID 34122009)
- the compound inhibits the reaction [TNF protein results in increased expression of CX3CL1 mRNA] (PMID 31250491)
- the compound inhibits the reaction [TNF protein results in increased expression of CXCL1 mRNA] (PMID 31250491)
- the compound inhibits the reaction [Lipopolysaccharides results in increased expression of CXCL10 mRNA] (PMID 32244040)
- the compound inhibits the reaction [Lipopolysaccharides results in increased expression of CXCL10 protein] (PMID 32244040)
- the compound inhibits the reaction [Lipopolysaccharides results in increased secretion of CXCL10 protein] (PMID 34740670)
- the compound inhibits the reaction [Poly I-C results in increased expression of CXCL10 mRNA] (PMID 32244040)
- the compound inhibits the reaction [Poly I-C results in increased expression of CXCL10 protein] (PMID 32244040)
- the compound inhibits the reaction [Poly I-C results in increased secretion of CXCL10 protein] (PMID 34740670)
- the compound inhibits the reaction [TNF protein results in increased expression of CXCL10 mRNA] (PMID 31250491)
- [Dronabinol co-treated with the compound] inhibits the reaction [Lipopolysaccharides results in increased expression of CXCL10 mRNA] (PMID 32244040)
- [Dronabinol co-treated with the compound] inhibits the reaction [Lipopolysaccharides results in increased expression of CXCL10 protein] (PMID 32244040)
- [Dronabinol co-treated with the compound] inhibits the reaction [Poly I-C results in increased expression of CXCL10 protein] (PMID 32244040)
- the compound inhibits the reaction [TNF protein results in increased expression of CXCL11 mRNA] (PMID 31250491)
- the compound inhibits the reaction [TNF protein results in increased expression of CXCL2 mRNA] (PMID 31250491)
- the compound inhibits the reaction [TNF protein results in increased expression of CXCL3 mRNA] (PMID 31250491)
- the compound inhibits the reaction [TNF protein results in increased expression of CXCL5 mRNA] (PMID 31250491)
- the compound inhibits the reaction [TNF protein results in increased expression of CXCL9 mRNA] (PMID 31250491)
- carfilzomib promotes the reaction [[Dronabinol co-treated with the compound] results in decreased expression of CXCR4 mRNA] (PMID 27769052)
- [Dronabinol co-treated with the compound] results in decreased expression of CXCR4 mRNA (PMID 27769052)
- [the compound co-treated with moringin] results in increased expression of CYC1 mRNA (PMID 30096889)
- [the compound co-treated with moringin] results in increased expression of CYCS mRNA (PMID 30096889)
- the compound inhibits the reaction [perfluorooctane sulfonic acid results in increased expression of CYCS mRNA] (PMID 36988283)
- the compound inhibits the reaction [perfluorooctane sulfonic acid results in increased expression of CYCS protein] (PMID 36988283)
- [the compound co-treated with moringin] results in increased expression of CYLD mRNA (PMID 30096889)
- the compound inhibits the reaction [[Medroxyprogesterone Acetate co-treated with Cyclic AMP] results in increased expression of CYP19A1 mRNA] (PMID 31953017)
- herbimycin inhibits the reaction [the compound results in increased expression of CYP1A1 mRNA] (PMID 26187180)
- the compound inhibits the reaction [CYP2J2 protein results in increased metabolism of anandamide] (PMID 29689453)
- CYP2J2 protein results in increased metabolism of the compound (PMID 29689453)
- 2-(2-amino-3-methoxyphenyl)-4H-1-benzopyran-4-one inhibits the reaction [the compound results in increased expression of DCT mRNA] (PMID 28601556)
- SB 203580 inhibits the reaction [the compound results in increased expression of DCT mRNA] (PMID 28601556)
- DDIT3 protein affects the reaction [the compound results in increased cleavage of PARP1 protein] (PMID 31699976)
- DDIT3 protein affects the reaction [the compound results in increased expression of DIABLO protein] (PMID 31699976)
- [Dronabinol co-treated with the compound] results in increased expression of DDIT3 mRNA (PMID 26504004)
- [the compound co-treated with moringin] results in decreased expression of DDIT4 mRNA (PMID 30096889)
- [Dronabinol co-treated with the compound] results in increased expression of DDIT4 mRNA (PMID 26504004)
- [PSEN1 protein affects the susceptibility to the compound] which affects the expression of DEPTOR mRNA (PMID 33096116)
- [Cuprizone co-treated with the compound] results in decreased expression of DHX8 protein (PMID 34122009)
- benzyloxycarbonylleucyl-leucyl-leucine aldehyde inhibits the reaction [the compound promotes the reaction [DIABLO protein binds to XIAP protein]] (PMID 31699976)
- [the compound co-treated with moringin] results in decreased expression of DIABLO mRNA (PMID 30096889)
- the compound promotes the reaction [DIABLO protein binds to XIAP protein] (PMID 31699976)
- DIABLO protein affects the reaction [the compound results in decreased expression of XIAP protein] (PMID 31699976)
- DIABLO protein affects the reaction [the compound results in increased cleavage of PARP1 protein] (PMID 31699976)
- [Cuprizone co-treated with the compound] results in decreased expression of DIS3 protein (PMID 34122009)
- [Cuprizone co-treated with the compound] results in decreased expression of DLD protein (PMID 34122009)
- [Dronabinol co-treated with the compound] results in increased expression of DNAJB4 mRNA (PMID 26504004)
- [Dronabinol co-treated with the compound] results in increased expression of DNAJB9 mRNA (PMID 26504004)
- [Cuprizone co-treated with the compound] results in increased expression of DNM2 protein (PMID 34122009)
- [Cuprizone co-treated with the compound] results in decreased expression of DSTN protein (PMID 34122009)
- [Oxygen co-treated with Ozone co-treated with the compound] results in decreased expression of E2F1 mRNA (PMID 32992648)
- the compound inhibits the reaction [TNF protein results in increased expression of EGF mRNA] (PMID 31250491)
- the compound inhibits the reaction [TNF protein results in increased expression of EGFR mRNA] (PMID 31250491)
- [Dronabinol co-treated with the compound] results in decreased expression of EGFR mRNA (PMID 32049991)
- [Oxygen co-treated with Ozone co-treated with the compound] results in decreased expression of EGFR mRNA (PMID 32992648)
- Pertussis Toxin inhibits the reaction [[Dronabinol co-treated with the compound] results in decreased expression of EGFR mRNA] (PMID 32049991)
- [Dronabinol co-treated with the compound] results in increased expression of EGR1 mRNA (PMID 26504004)
- [Cuprizone co-treated with the compound] results in decreased expression of EIF1AY protein (PMID 34122009)
- [Cuprizone co-treated with the compound] results in increased expression of EIF3A protein (PMID 34122009)
- [Cuprizone co-treated with the compound] results in decreased expression of EIF3B protein (PMID 34122009)
- [the compound co-treated with moringin] results in decreased expression of EIF4B mRNA (PMID 30096889)
- [the compound co-treated with moringin] results in increased expression of EIF4E mRNA (PMID 30096889)
- [the compound co-treated with moringin] results in increased expression of EIF4EBP1 mRNA (PMID 30096889)
- [Oxygen co-treated with Ozone co-treated with the compound] results in decreased expression of ELK1 mRNA (PMID 32992648)
- [Cuprizone co-treated with the compound] results in decreased expression of EPB41L3 protein (PMID 34122009)
- the compound inhibits the reaction [[Oxygen co-treated with Ozone] results in decreased expression of ERBB2 mRNA] (PMID 32992648)
- [Oxygen co-treated with Ozone co-treated with the compound] results in decreased expression of ERBB2 mRNA (PMID 32992648)
- [Oxygen co-treated with Ozone] inhibits the reaction [the compound results in decreased expression of ERBB2 mRNA] (PMID 32992648)
- the compound inhibits the reaction [11-(dansylamino)undecanoic acid binds to FABP1 protein] (PMID 31110286)
- [the compound co-treated with moringin] results in decreased expression of FAS mRNA (PMID 30096889)
- [Dronabinol co-treated with the compound] results in increased expression of FBXO32 mRNA (PMID 26504004)
- the compound inhibits the reaction [TNF protein results in increased expression of FGF7 mRNA] (PMID 31250491)
- [Cuprizone co-treated with the compound] results in decreased expression of FKBP8 protein (PMID 34122009)
- [Cuprizone co-treated with the compound] results in decreased expression of FLNC protein (PMID 34122009)
- [the compound co-treated with Dronabinol] results in increased expression of FLT1 mRNA alternative form (PMID 37567336)
- the compound inhibits the reaction [[Medroxyprogesterone Acetate co-treated with Cyclic AMP] results in increased expression of FOXO1 mRNA] (PMID 31953017)
- [Cuprizone co-treated with the compound] results in decreased expression of FYCO1 protein (PMID 34122009)
- [Dronabinol co-treated with the compound] results in increased expression of GADD45A mRNA (PMID 26504004)
- [Cuprizone co-treated with the compound] results in decreased expression of GANAB protein (PMID 34122009)
- [the compound co-treated with moringin] results in increased expression of GAP43 protein (PMID 30096889)
- [the compound results in decreased expression of MIRLET7A1 mRNA] which results in increased expression of GAS7 mRNA (PMID 30713602)
- [Cuprizone co-treated with the compound] results in decreased expression of GATAD2B protein (PMID 34122009)
- [Dronabinol co-treated with the compound] results in increased expression of GDF15 mRNA (PMID 26504004)
- [the compound co-treated with moringin] results in increased expression of GFAP protein (PMID 30096889)
- [the compound co-treated with moringin] results in increased expression of GK mRNA (PMID 30096889)
- [Cuprizone co-treated with the compound] results in decreased expression of GNAO1 protein (PMID 34122009)
- [Cuprizone co-treated with the compound] results in increased expression of GOT2 protein (PMID 34122009)
- [Cuprizone co-treated with the compound] results in decreased expression of GPR89A protein (PMID 34122009)
- [the compound co-treated with moringin] results in decreased expression of GRB10 mRNA (PMID 30096889)
- [the compound co-treated with moringin] results in increased expression of GRB2 mRNA (PMID 30096889)
- [Oxygen co-treated with Ozone co-treated with the compound] results in decreased expression of GRB2 mRNA (PMID 32992648)
- 2-chloro-5-nitrobenzanilide inhibits the reaction [the compound inhibits the reaction [Lipopolysaccharides results in increased cleavage of GSDMD protein]] (PMID 34269108)
- the compound inhibits the reaction [Lipopolysaccharides results in increased cleavage of GSDMD protein] (PMID 34269108)
- [the compound co-treated with moringin] results in increased expression of GSK3A mRNA (PMID 30096889)
- [the compound co-treated with moringin] results in increased expression of GSK3B mRNA (PMID 30096889)
- capsazepine inhibits the reaction [the compound results in decreased expression of GSK3B protein] (PMID 28025562)
- capsazepine inhibits the reaction [the compound results in decreased expression of GSK3B protein modified form] (PMID 28025562)
- [Cuprizone co-treated with the compound] results in increased expression of GSN protein (PMID 34122009)
- [Cuprizone co-treated with the compound] results in decreased expression of GTF2F1 protein (PMID 34122009)
- [the compound co-treated with moringin] results in increased expression of GYS1 mRNA (PMID 30096889)
- the compound promotes the reaction [Dronabinol results in increased expression of H2AX protein modified form] (PMID 27769052)
- the compound results in increased phosphorylation of and results in increased localization of H2AX protein (PMID 38342230)
- Dronabinol promotes the reaction [the compound results in increased expression of H2AX protein modified form] (PMID 27769052)
- [Cuprizone co-treated with the compound] results in decreased expression of HAT1 protein (PMID 34122009)
- the compound binds to and results in decreased activity of HCRTR1 protein (PMID 34439801)
- [Dronabinol co-treated with the compound] results in increased expression of HERPUD1 mRNA (PMID 26504004)
- Acetylcysteine inhibits the reaction [the compound results in increased expression of HMOX1 protein] (PMID 30349652, 32708634)
- [bafilomycin A1 co-treated with tin protoporphyrin IX] promotes the reaction [the compound results in increased expression of HMOX1 protein] (PMID 33076330)
- [Dronabinol co-treated with the compound] results in increased expression of HMOX1 mRNA (PMID 26504004)
- HMOX1 protein affects the susceptibility to the compound (PMID 30349652)
- iodopravadoline promotes the reaction [the compound results in increased expression of HMOX1 protein] (PMID 32708634)
- NFE2L2 protein affects the reaction [the compound results in increased expression of HMOX1 protein] (PMID 32708634)
- tin protoporphyrin IX promotes the reaction [the compound results in increased expression of HMOX1 protein] (PMID 33076330)
- [Cuprizone co-treated with the compound] results in decreased expression of HNRNPA1 protein (PMID 34122009)
- [Cuprizone co-treated with the compound] results in decreased expression of HNRNPK protein (PMID 34122009)
- [the compound co-treated with moringin] results in increased expression of HSP90AA1 mRNA (PMID 30096889)
- [Dronabinol co-treated with the compound] results in increased expression of HSPA1B mRNA (PMID 26504004)
- [Cuprizone co-treated with the compound] results in decreased expression of HSPA2 protein (PMID 34122009)
- [the compound co-treated with moringin] results in increased expression of HSPA4 mRNA (PMID 30096889)
- [Cuprizone co-treated with the compound] results in decreased expression of HSPA8 protein (PMID 34122009)
- [the compound co-treated with moringin] results in increased expression of HSPB1 mRNA (PMID 30096889)
- [the compound co-treated with moringin] results in decreased expression of HTRA2 mRNA (PMID 30096889)
- 2-(2-amino-3-methoxyphenyl)-4H-1-benzopyran-4-one inhibits the reaction [the compound results in increased expression of ICAM1 mRNA] (PMID 22198381)
- AM 251 inhibits the reaction [the compound results in increased expression of ICAM1 mRNA] (PMID 22198381)
- the compound inhibits the reaction [MLLT11 protein results in decreased expression of ICAM1 protein] (PMID 31587870)
- capsazepine inhibits the reaction [the compound results in increased expression of ICAM1 mRNA] (PMID 22198381)
- ICAM1 mutant form inhibits the reaction [the compound results in increased expression of TIMP1 protein] (PMID 22198381)
- iodopravadoline inhibits the reaction [the compound results in increased expression of ICAM1 mRNA] (PMID 22198381)
- ID1 protein affects the susceptibility to the compound (PMID 24910342)
- [the compound co-treated with moringin] results in increased expression of IDH3A mRNA (PMID 30096889)
- [the compound co-treated with moringin] results in increased expression of IDH3G mRNA (PMID 30096889)
- AM 281 promotes the reaction [the compound inhibits the reaction [Plant Preparations results in increased activity of IDO1 protein]] (PMID 19167098)
- the compound inhibits the reaction [Plant Preparations results in increased activity of IDO1 protein] (PMID 19167098)
- the compound inhibits the reaction [[Plant Preparations results in increased activity of IDO1 protein] which results in increased abundance of Neopterin] (PMID 19167098)
- the compound inhibits the reaction [Plant Preparations results in increased expression of IDO1 mRNA] (PMID 19167098)
- iodopravadoline promotes the reaction [the compound inhibits the reaction [Plant Preparations results in increased activity of IDO1 protein]] (PMID 19167098)
- the compound inhibits the reaction [Lipopolysaccharides results in increased expression of IFNB1 protein] (PMID 32244040)
- the compound inhibits the reaction [Poly I-C results in increased expression of IFNB1 mRNA] (PMID 32244040)
- [Dronabinol co-treated with the compound] inhibits the reaction [Lipopolysaccharides results in increased expression of IFNB1 protein] (PMID 32244040)
- [Dronabinol co-treated with the compound] inhibits the reaction [Poly I-C results in increased expression of IFNB1 mRNA] (PMID 32244040)
- the compound affects the reaction [Plant Preparations results in increased secretion of IFNG protein] (PMID 19167098)
- the compound inhibits the reaction [IFNG protein results in increased expression of PSMB8 mRNA] (PMID 27769052)
- the compound inhibits the reaction [IFNG protein results in increased expression of PSMB8 protein] (PMID 27769052)
- the compound inhibits the reaction [Plant Preparations results in increased expression of IFNG mRNA] (PMID 19167098)
- the compound inhibits the reaction [[TNF protein co-treated with IFNG protein] results in decreased expression of TRPV1 mRNA] (PMID 31054246)
- the compound promotes the reaction [Dronabinol inhibits the reaction [IFNG protein results in increased expression of PSMB8 mRNA]] (PMID 27769052)
- [Dronabinol co-treated with the compound] inhibits the reaction [IFNG protein results in increased expression of PSMB8 mRNA] (PMID 27769052)
- [Dronabinol co-treated with the compound] inhibits the reaction [IFNG protein results in increased expression of PSMB8 protein] (PMID 27769052)
- Dronabinol promotes the reaction [the compound inhibits the reaction [IFNG results in increased expression of PSMB8 mRNA]] (PMID 27769052)
- the compound inhibits the reaction [[Medroxyprogesterone Acetate co-treated with Cyclic AMP] results in increased expression of IGFBP1 mRNA] (PMID 31953017)
- [the compound co-treated with moringin] results in decreased expression of IKBKB mRNA (PMID 30096889)
- [the compound co-treated with moringin] results in decreased expression of IKBKG mRNA (PMID 30096889)
- the compound inhibits the reaction [Lipopolysaccharides results in increased secretion of IL10 protein] (PMID 34740670)
- the compound inhibits the reaction [TNF protein results in decreased expression of IL13 mRNA] (PMID 31250491)
- the compound inhibits the reaction [TNF protein results in increased expression of IL17C mRNA] (PMID 31250491)
- iodopravadoline inhibits the reaction [the compound results in decreased expression of IL18 protein] (PMID 27932991)
- Rimonabant inhibits the reaction [the compound results in decreased expression of IL18 protein] (PMID 27932991)
- 2-chloro-5-nitrobenzanilide inhibits the reaction [the compound inhibits the reaction [Lipopolysaccharides results in increased secretion of IL1B protein]] (PMID 34269108)
- [the compound co-treated with CpG ODN 2395] results in decreased secretion of IL1B protein (PMID 34740670)
- the compound inhibits the reaction [FSL-1 lipoprotein, synthetic results in increased secretion of IL1B protein] (PMID 34740670)
- the compound inhibits the reaction [Hydrogen Peroxide results in increased expression of IL1B mRNA] (PMID 33955754)
- the compound inhibits the reaction [Hydrogen Peroxide results in increased expression of IL1B protein] (PMID 33955754)
- the compound inhibits the reaction [Imiquimod results in increased secretion of IL1B protein] (PMID 34740670)
- the compound inhibits the reaction [Lipopolysaccharides results in increased secretion of IL1B protein] (PMID 34269108, 34740670)
- the compound inhibits the reaction [Pam(3)CSK(4) peptide results in increased secretion of IL1B protein] (PMID 34740670)
- the compound inhibits the reaction [TNF protein results in increased expression of IL1B mRNA] (PMID 31250491)
- the compound inhibits the reaction [TNF protein results in decreased expression of IL1R1 mRNA] (PMID 31250491)
- the compound promotes the reaction [Pam(3)CSK(4) peptide results in increased secretion of IL2 protein] (PMID 34740670)
- the compound inhibits the reaction [TNF protein results in decreased expression of IL5 mRNA] (PMID 31250491)
- the compound inhibits the reaction [CpG ODN 2395 results in increased secretion of IL6 protein] (PMID 34740670)
- the compound inhibits the reaction [Lipopolysaccharides results in increased secretion of IL6 protein] (PMID 34740670)
- the compound inhibits the reaction [TNF protein results in increased expression of IL6 mRNA] (PMID 31250491)
- the compound promotes the reaction [FSL-1 lipoprotein, synthetic results in decreased secretion of IL6 protein] (PMID 34740670)
- the compound promotes the reaction [Imiquimod results in increased secretion of IL6 protein] (PMID 34740670)
- the compound inhibits the reaction [TNF protein results in increased expression of IL7 mRNA] (PMID 31250491)
- [Cuprizone co-treated with the compound] results in decreased expression of ILF2 protein (PMID 34122009)
- [Cuprizone co-treated with the compound] results in decreased expression of IPO7 protein (PMID 34122009)
- the compound inhibits the reaction [Poly I-C affects the localization of IRF3 protein] (PMID 32244040)
- [Dronabinol co-treated with the compound] inhibits the reaction [Poly I-C affects the localization of IRF3 protein] (PMID 32244040)
- [the compound co-treated with moringin] results in decreased expression of IRS1 mRNA (PMID 30096889)
- the compound inhibits the reaction [TNF protein results in increased expression of ITGA1 mRNA] (PMID 31250491)
- the compound inhibits the reaction [TNF protein results in increased expression of ITGA5 mRNA] (PMID 31250491)
- the compound inhibits the reaction [ITGB3 protein results in increased expression of ITGAV mRNA] (PMID 31250491)
- the compound inhibits the reaction [TNF protein results in increased expression of ITGAV mRNA] (PMID 31250491)
- [the compound co-treated with moringin] results in decreased expression of ITGB1 mRNA (PMID 30096889)
- [Cuprizone co-treated with the compound] results in decreased expression of ITGB1 protein (PMID 34122009)
- [the compound co-treated with moringin] results in decreased expression of JAK2 mRNA (PMID 30096889)
- [Cuprizone co-treated with the compound] results in decreased expression of JSRP1 protein (PMID 34122009)
- [the compound co-treated with moringin] results in decreased expression of JUN mRNA (PMID 30096889)
- the compound inhibits the reaction [perfluorooctane sulfonic acid results in increased expression of JUN mRNA] (PMID 36988283)
- the compound inhibits the reaction [perfluorooctane sulfonic acid results in increased expression of JUN protein] (PMID 36988283)
- [Dronabinol co-treated with the compound] results in increased expression of KLF4 mRNA (PMID 26504004)
- [Oxygen co-treated with Ozone co-treated with the compound] results in decreased expression of KRAS mRNA (PMID 32992648)
- LAIR1 protein affects the reaction [the compound results in decreased phosphorylation of MTOR protein] (PMID 36810933)
- [the compound co-treated with moringin] results in decreased expression of LMNA mRNA (PMID 30096889)
- [Cuprizone co-treated with the compound] results in decreased expression of LSS protein (PMID 34122009)
- the compound inhibits the reaction [TNF protein results in increased expression of LTB mRNA] (PMID 31250491)
- [the compound co-treated with moringin] results in increased expression of MAP2K1 mRNA (PMID 30096889)
- the compound inhibits the reaction [[Oxygen co-treated with Ozone] results in decreased expression of MAP2K1 mRNA] (PMID 32992648)
- [Oxygen co-treated with Ozone co-treated with the compound] results in decreased expression of MAP2K1 mRNA (PMID 32992648)
- [Oxygen co-treated with Ozone] inhibits the reaction [the compound results in decreased expression of MAP2K1 mRNA] (PMID 32992648)
- the compound inhibits the reaction [[Oxygen co-treated with Ozone] results in decreased expression of MAP2K2 mRNA] (PMID 32992648)
- [Oxygen co-treated with Ozone co-treated with the compound] results in decreased expression of MAP2K2 mRNA (PMID 32992648)
- [Oxygen co-treated with Ozone] inhibits the reaction [the compound results in increased expression of MAP2K2 mRNA] (PMID 32992648)
- [the compound co-treated with moringin] results in decreased expression of MAP2K7 mRNA (PMID 30096889)
- [the compound co-treated with moringin] results in increased expression of MAP3K5 mRNA (PMID 30096889)
- [the compound co-treated with moringin] results in decreased expression of MAP4K4 mRNA (PMID 30096889)
- [the compound co-treated with Dronabinol] results in increased phosphorylation of MAPK1 protein (PMID 37567336)
- [the compound co-treated with moringin] results in increased expression of MAPK1 mRNA (PMID 30096889)
- the compound results in decreased phosphorylation of and results in decreased expression of MAPK1 protein modified form (PMID 34575494)
- iodopravadoline inhibits the reaction [the compound results in increased phosphorylation of MAPK1 protein] (PMID 33872753)
- [Oxygen co-treated with Ozone co-treated with the compound] results in decreased expression of MAPK1 mRNA (PMID 32992648)
- tanespimycin affects the reaction [the compound affects the expression of MAPK1 protein] (PMID 26504004)
- VER 155008 affects the reaction [the compound affects the expression of MAPK1 protein] (PMID 26504004)
- [the compound co-treated with Dronabinol] results in increased phosphorylation of MAPK3 protein (PMID 37567336)
- [the compound co-treated with moringin] results in increased expression of MAPK3 mRNA (PMID 30096889)
- the compound results in decreased phosphorylation of and results in decreased expression of MAPK3 protein modified form (PMID 34575494)
- iodopravadoline inhibits the reaction [the compound results in increased phosphorylation of MAPK3 protein] (PMID 33872753)
- tanespimycin affects the reaction [the compound affects the expression of MAPK3 protein] (PMID 26504004)
- VER 155008 affects the reaction [the compound affects the expression of MAPK3 protein] (PMID 26504004)

Compound: Cannabidiol (MeSH D002185)
